Pathway figure: Spontaneous DNA-RNA hybrids: differential impacts throughout the cell cycle
Paper: Spontaneous DNA-RNA hybrids: differential impacts throughout the cell cycle. Belén Gómez-González, et al. Cell Cycle. 2020;19(5):525-531. PMC7145327, F3
Possible Homo sapiens genes, matched automatically to the figure's text: WARS1, NECTIN1, NR1I2, ATP6AP2, RASA1, RGS6, CHEK1

Caption: A model for DNA-RNA hybrids and their consequences for replication throughout the cell cycle.Spontaneous DNA-RNA hybridization might be favored by different conditions at any moment of the cell cycle, including insufficient RNA coating, negative supercoiling and DNA breaks or ssDNA gaps. This is counteracted by the action of multiple mechanisms including DNA-RNA helicases. The ssDNA displaced by the DNA-RNA hybrid entails a major susceptibility to DNA damaging agents. Moreover, DNA-RNA hybrids can be processed by nucleases leading to breakage all over the cell cycle. Upon encountering by the replication forks, DNA-RNA hybrids could be tolerated by directly re-priming downstream of the lesion, leading to DNA-RNA hybrids at un-replicated regions in S phase. Alternatively, DNA-RNA hybrids, as well as other types of lesions, can induce fork stalling and eventually fork collapse in S phase. This would be prevented by the ATR/CHK1 DDC pathway. Stalled forks may trigger the formation of postreplicative ssDNA gaps, which are a substrate for spontaneous RNA hybridization. In the absence of PRR, the extensive accumulation of ssDNA gaps would obstacle further processing, possibly delaying the full completion of DNA synthesis and prompting mitotic failures.
